Selenocysteinyl-tRNA(Sec) biosynthesis in Campylobacter concisus (strain 13826)

Class: Aminoacyl-tRNA biosynthesis

Sub-pathway: L-seryl-tRNA(Sec) from L-serine and tRNA(Sec)
Step 1 of 1: Serine--tRNA ligase, gene serS (Ccon26_03140), UniProt A7ZBR7, EC 6.1.1.11
  tRNA(Ser) + L-serine + ATP = L-seryl-tRNA(Ser) + AMP + diphosphate + H(+) [RHEA:12292]
  tRNA(Sec) + L-serine + ATP = L-seryl-tRNA(Sec) + AMP + diphosphate + H(+) [RHEA:42580]
  Location: Cytoplasm
  Function: Catalyzes the attachment of serine to tRNA(Ser). Is also able to aminoacylate tRNA(Sec) with serine, to form the misacylated tRNA L-seryl-tRNA(Sec), which will be further converted into selenocysteinyl-tRNA(Sec).
  Evidence for the pathway: by sequence model

Sub-pathway: selenocysteinyl-tRNA(Sec) from L-seryl-tRNA(Sec) (bacterial route)
Step 1 of 1: L-seryl-tRNA(Sec) selenium transferase, gene selA (Ccon26_02980), UniProt A7ZBQ0, EC 2.9.1.1
  L-seryl-tRNA(Sec) + selenophosphate + H(+) = L-selenocysteinyl-tRNA(Sec) + phosphate [RHEA:22728]
  Cofactors: pyridoxal 5'-phosphate
  Location: Cytoplasm
  Function: Converts seryl-tRNA(Sec) to selenocysteinyl-tRNA(Sec) required for selenoprotein biosynthesis.
  Evidence for the pathway: by sequence model
